Reaction: UDP-N-acetyl-D-glucosamine + Undecaprenyl-diphospho-N-acetylmuramoyl-L-alanyl-D-glutamyl-L-lysyl-D-alanyl-D-alanine <-> UDP + Undecaprenyl-diphospho-N-acetylmuramoyl-(N-acetylglucosamine)-L-alanyl-D-glutamyl-L-lysyl-D-alanyl-D-alanine (SABIO-RK)